D-xylose degradation III (MetaCyc pathway; reactions matched in BKMS-react)

1. D-xylose + NADP+ = D-xylono-1,4-lactone + NADPH + H+
   enzyme: D-xylose 1-dehydrogenase (NADP+, D-xylono-1,4-lactone-forming) (EC 1.1.1.424)
   note: natural substrates
   ids: MetaCyc RXN-21503; BRENDA BR53097
2. D-xylono-1,4-lactone + H2O = D-xylonate
   enzyme: L-arabinonolactonase (EC 3.1.1.15); xylono-1,4-lactonase (EC 3.1.1.68)
   note: natural substrates
   ids: KEGG R02428; MetaCyc RXN-19753; BRENDA BR47929
3. D-xylonate = 2-dehydro-3-deoxy-D-arabinonate + H2O
   enzyme: xylonate dehydratase (EC 4.2.1.82) [Escherichia coli K-12 yagF, yjhG]
   note: natural substrates
   ids: KEGG R02429; MetaCyc XYLONATE-DEHYDRATASE-RXN; SABIO-RK 2364; BRENDA BR48370
4. 2-dehydro-3-deoxy-D-arabinonate = 2,5-dioxopentanoate + H2O
   enzyme: 2-dehydro-3-deoxy-D-arabinonate dehydratase (EC 4.2.1.141)
   note: natural substrates
   ids: KEGG R09186; MetaCyc RXN-8777; BRENDA BR50477
5. 2,5-dioxopentanoate + NADP+ + H2O = 2-oxoglutarate + NADPH + H+
   enzyme: succinate-semialdehyde dehydrogenase [NAD(P)+] (EC 1.2.1.16) [Saccharomyces cerevisiae S288C UGA2; Escherichia coli K-12 sad]; succinate-semialdehyde dehydrogenase (NAD+) (EC 1.2.1.24) [Homo sapiens ALDH2, ALDH5A1; Mus musculus Aldh2, Aldh5a1; Escherichia coli K-12 puuC; Arabidopsis thaliana ALDH5F1]; 2,5-dioxovalerate dehydrogenase (EC 1.2.1.26) [Bacillus subtilis subsp. subtilis str. 168 gucD]; aldehyde dehydrogenase (NAD+) (EC 1.2.1.3) [Homo sapiens ALDH1A1, ALDH1B1, ALDH3A2, ALDH3B2, ALDH7A1, ALDH9A1, ALDH2; Mus musculus Aldh1a1, Aldh1a7, Aldh1b1, Aldh3a2, Aldh3b2, Aldh3b3, Aldh7a1, Aldh9a1, Aldh2; Saccharomyces cerevisiae S288C ALD2, ALD3, HFD1; Arabidopsis thaliana ALDH22A1, ALDH2B4, ALDH2B7, ALDH2C4, ALDH3F1, ALDH3H1, ALDH3I1, ALDH7B4; Bacillus subtilis subsp. subtilis str. 168 ywdH, aldX, dhaS, aldY]
   note: natural substrates
   ids: KEGG R00264; MetaCyc 25-DIOXOVALERATE-DEHYDROGENASE-RXN,RXN-8775; SABIO-RK 769; BRENDA BR29396
Gene names in square brackets are Swiss-Prot proteins with that EC number.